An enzyme

Reaction:
* 3-methylbut-3-en-1-yl diphosphate = prenyl diphosphate

Reactions in KEGG:
* Isopentenyl diphosphate <=> Dimethylallyl diphosphate (R01123)

Substrates:
* 3-methylbut-3-en-1-yl diphosphate

Products:
* prenyl diphosphate

Pathways:
* Terpenoid backbone biosynthesis (map00900)
* Metabolic pathways (map01100)
* Biosynthesis of secondary metabolites (map01110)

Name of this enzyme: isopentenyl-diphosphate Delta-isomerase
EC 5.3.3.2
Class: Isomerases > Intramolecular oxidoreductases > Transposing C=C bonds
Systematic name: 3-methylbut-3-en-1-yl-diphosphate Delta3-Delta2-isomerase
Also called: isopentenylpyrophosphate Delta-isomerase; methylbutenylpyrophosphate isomerase; isopentenylpyrophosphate isomerase; isopentenyl-diphosphate Delta3-Delta2-isomerase

Comment:
* The enzyme from Streptomyces sp. strain CL190 requires FMN and NAD(P)H as cofactors. Activity is reduced if FMN is replaced by FAD, but the enzyme becomes inactive when NAD(P)H is replaced by NAD+ or NADP+. That enzyme also requires Mg2+, Mn2+ or Ca2+ for activity.

Orthologs:
* isopentenyl-diphosphate Delta-isomerase (idi, IDI, K01823): human IDI1, IDI2; budding yeast IDI1; Arabidopsis IPP2, IPP1; E. coli idi

History:
* EC 5.3.3.2 created 1961, modified 2002

References:
* Kaneda K et al. An unusual isopentenyl diphosphate isomerase found in the mevalonate pathway gene cluster from Streptomyces sp. strain CL190. Proc Natl Acad Sci U S A 98:932-7 (2001) PMID:11158573
* Bishop JM. Cellular oncogenes and retroviruses. Annu Rev Biochem 52:301-54 (1983) PMID:6351725
* AGRANOFF BW et al. Biosynthesis of terpenes. VII. Isopentenyl pyrophosphate isomerase. J Biol Chem 235:326-32 (1960) PMID:13792054
